# Phenyl beta-D-glucopyranoside
KEGG compound C11611
Also called: Phenylglucoside

[Properties]
Formula: C12H16O6
Exact mass: 256.0947
Mol weight: 256.25

[Cross-references]
CAS: 1464-44-4
PubChem: 13776
ChEBI: 8083
KNApSAcK: C00030988
NIKKAJI: J149.732D
